kaempferol 3-O-beta-gentiobioside (cpd32881) in ModelSEED biochemistry

formula C27H28O16, charge -2, mass 610.524; SMILES O=c1c(O[C@@H]2O[C@H](CO[C@@H]3O[C@H](CO)[C@@H](O)[C@H](O)[C@H]3O)[C@@H](O)[C@H](O)[C@H]2O)c(-c2ccc(O)cc2)oc2cc([O-])cc([O-])c12; InChIKey BITPRCODIALMOV-DEFKTLOSSA-L

Synonyms: kaempferol-3-gentiobioside

MetaCyc CPD-14847

Formed in:
- UDP-glucose + Kaempferol 3-O-glucoside <=> UDP + H+ + kaempferol 3-O-beta-gentiobioside (rxn48460)
Consumed in:
- UDP-L-rhamnose + kaempferol 3-O-beta-gentiobioside <=> UDP + kaempferol-3-O-[glucopyranosyl(1-6)glucopyranoside]-7-O-rhamnopyranoside (rxn45264)